NT5C2 (Homo sapiens): relations recorded in Comparative Toxicogenomics Database
This database curates links between chemicals and genes. Its gene-to-gene pairs are inferred by rule, often only because both genes are linked to the same chemical, so the cited papers may not show a direct effect.

NT5C2 has its expression controlled by FGF2 [PMID 37664457]; NOG [PMID 27188386].
NT5C2 has its state changed by ABCB1 [PMID 25728017, 28903495]; ALAD [PMID 16341691, 19515364, 20510440, 28903495, 30025905, 30081045]; ALDH2 [PMID 28212632, 28903495]; BACH1 [PMID 28903495, 36096218]; GCLM [PMID 25728017, 28903495]; GSTT1 [PMID 25728017, 28903495]; HECTD4 [PMID 28212632, 28903495]; MT2A [PMID 22005883, 28903495]; MYL2 [PMID 28212632, 28903495]; SLC11A2 [PMID 25483413, 28903495]; SLC4A7 [PMID 17687451, 28903495]; STIM1 [PMID 24953315, 28903495]; TRPC1 [PMID 24953315, 28903495]; VDR [PMID 19515364, 20692022, 23433214, 28903495].
NT5C2 is affected by 17beta-estradiol [PMID 19619570, 21185374]; 2,3,7,8-tetrachlorodibenzodioxine [PMID 19619570, 33387578]; 4,4'-sulfonyldiphenol [PMID 31601247]; Arsenic [PMID 25304211]; FR900359 [PMID 37730182]; Lactic Acid [PMID 30851411]; Resveratrol [PMID 23557933]; acrolein [PMID 32699268, 32845096]; acrylamide [PMID 32763439]; aflatoxin B1 [PMID 30157460]; all-trans-retinoic acid [PMID 33167477]; alpha-pinene [PMID 32699268]; amphotericin B [PMID 20849824]; atrazine [PMID 22378314]; benzo[a]pyrene [PMID 27901495]; bisphenol A [PMID 29275510, 34186270]; bortezomib [PMID 20977926]; cisplatin [PMID 20849824]; copper(II) sulfate [PMID 19549813]; cyclophosphamide [PMID 20849824]; cyclosporin A [PMID 19770486, 20106945, 23830897]; dorsomorphin [PMID 27188386]; doxorubicin [PMID 29803840]; ivermectin [PMID 32959892]; lead(0) [PMID 28903495].
NT5C2 is affected by ozone [PMID 32699268, 32845096]; paracetamol [PMID 26690555, 33387578]; phenylmercury acetate [PMID 26272509, 27188386]; sodium arsenite [PMID 25879800, 29044176, 30528433]; valproic acid [PMID 23179753, 25979313]; volatile organic compound [PMID 32699268].